Organism: Prosthecochloris aestuarii (strain DSM 271 / SK 413)

Sub-pathway: chorismate from D-erythrose 4-phosphate and phosphoenolpyruvate
Step 4 of 7: Shikimate dehydrogenase (NADP(+)), gene aroE (Paes_1654), UniProt B4S9K2, EC 1.1.1.25
  shikimate + NADP(+) = 3-dehydroshikimate + NADPH + H(+) [RHEA:17737]
  Function: Involved in the biosynthesis of the chorismate, which leads to the biosynthesis of aromatic amino acids. Catalyzes the reversible NADPH linked reduction of 3-dehydroshikimate (DHSA) to yield shikimate (SA).
  Evidence for the pathway: by sequence model
Step 5 of 7: Shikimate kinase, gene aroK (Paes_1516), UniProt B4S8Z9, EC 2.7.1.71
  shikimate + ATP = 3-phosphoshikimate + ADP + H(+) [RHEA:13121]
  Cofactors: Mg(2+)
  Location: Cytoplasm
  Function: Catalyzes the specific phosphorylation of the 3-hydroxyl group of shikimic acid using ATP as a cosubstrate.
  Evidence for the pathway: by sequence model
Step 6 of 7: 3-phosphoshikimate 1-carboxyvinyltransferase, gene aroA (Paes_1942), UniProt B4S4Q8, EC 2.5.1.19
  3-phosphoshikimate + phosphoenolpyruvate => 5-O-(1-carboxyvinyl)-3-phosphoshikimate + phosphate [RHEA:21256]
  Location: Cytoplasm
  Function: Catalyzes the transfer of the enolpyruvyl moiety of phosphoenolpyruvate (PEP) to the 5-hydroxyl of shikimate-3-phosphate (S3P) to produce enolpyruvyl shikimate-3-phosphate and inorganic phosphate.
  Evidence for the pathway: by sequence model
Step 7 of 7: Chorismate synthase, gene aroC (Paes_1547), UniProt B4S930, EC 4.2.3.5
  5-O-(1-carboxyvinyl)-3-phosphoshikimate = chorismate + phosphate [RHEA:21020]
  Cofactors: FMNH2
  Function: Catalyzes the anti-1,4-elimination of the C-3 phosphate and the C-6 proR hydrogen from 5-enolpyruvylshikimate-3-phosphate (EPSP) to yield chorismate, which is the branch point compound that serves as the starting substrate for the three terminal pathways of aromatic amino acid biosynthesis. This reaction introduces a second double bond into the aromatic ring system.
  Evidence for the pathway: by sequence model

Pathway: chorismate biosynthesis (metabolic intermediate biosynthesis) in Prosthecochloris aestuarii (strain DSM 271 / SK 413).
